tuberonate glucoside biosynthesis

Organisms with evidence: Oryza sativa, Oryza sativa, Solanum tuberosum
Source: PlantCyc 17.0

Identifier: PWY-6297
Pathway class: Glycosylation; Metabolite Inactivation
Expected taxonomic range: Viridiplantae
References: PMID 19233441

Summary:
Tuberonic acid (TA) or tuberonic acid and its glucoside trans-tuberonic acid glucoside (TAG) are synthesized from the jasmonate pathway in Solanum tuberosum leaflets. These compounds are then transferred to distal parts in response to wounding or herbivory. The glycosylation is a vital step in the biosynthesis of wound response metabolites such as TAG. The glucosyltransferase that carries out the glycosylation step was purified and cloned using a recombinant protein from rice cultures. This enzyme was active against TA, experiments were also conducted to show the crucial role of TAG in stress response [PMID 19233441].

Reaction steps:
1. (-)-jasmonate + dioxygen + NADPH + H+ => trans-tuberonic acid + NADP+ + H2O (EC 1.14.13.228; RXN-10450)
   enzyme: amidohydrolase-IAR3 [Arabidopsis thaliana], encoded by iar3 (AT1G51760); located in endoplasmic reticulum; evidence: PMID 10072397, 11923288. Note: A gene family of six members of IAA-amino acid hydrolase has been reported in Arabidopsis. Among them, three have been shown, genetically and/or biochemically, to be physiologically relevant to IAA conjugate hydrolysis. In-vitro assay of purified GST-fusion protein of IAR3 indicates it specifically hydrolyzes IAA-ala. The mutant plant has reduced sensitivity to IAA-ala treatment.
2. UDP-α-D-glucose + trans-tuberonic acid => trans-tuberonic acid glucoside + UDP + H+ (EC 2.4.1; RXN-10690)
   enzyme: tuberonic acid glucosyltransferase [Solanum tuberosum], encoded by TAG; evidence: PMID 19233441. Note: A crude enzyme preparation from potato leaflets was purified by gel chromatography and analyzed. It was shown to posses glycosyltransferase activity. It acted on the substrate tuberonic acid by glycosylation to form tuberonic acid glucoside.
   enzyme: salicylic acid glucosyltransferase [Oryza sativa], encoded by SGT; evidence: PMID 19233441. Note: An enzyme was purified from rice cell cultures by chromatography and analyzed by MALDI-TOF. This putative salicylic glucosyltransferase was amplified by RT-PCR and the cDNA clone was recombinantly expressed in E.coli. The enzyme was functionally characterized and purified. This enzyme is non specific to salicylic acid as well as tuberonic acid, but is glycosylates TA only as response to wounding stress

Genes (3): iar3, TAG, SGT
